Pathway figure: Relevant reactions and proposed salvinorin A biosynthesis pathway
Paper: A (–)-kolavenyl diphosphate synthase catalyzes the first step of salvinorin A biosynthesis in Salvia divinorum. Xiaoyue Chen, et al. J Exp Bot. 2017 Feb 15;68(5):1109-1122. PMC5441855, F1

Caption: Relevant reactions and proposed salvinorin A biosynthesis pathway. (A) The scheme of reactions catalyzed in routes a and b using GGPP as the substrate with formation of intermediate labda-13-en-8-yl+ diphosphate. (B) The proposed biosynthetic pathway of salvinorin A based on known compounds identified from S. divinorum. The step elucidated in this study is highlighted in the box to the lower left. The compounds outlined in the dashed box could exist as the corresponding descarboxylmethylated molecules and then be converted to their methylesters just prior to formation and secretion. Alternatively, the carboxylmethyltransferase could act early in the pathway.
